RNU7-65P (Homo sapiens): relations recorded in Comparative Toxicogenomics Database
Pathway Commons computed the links between genes from records about chemicals. Many just mean that two genes share a chemical or a treatment in the cited papers.

RNU7-65P has its expression controlled by PPARD [PMID 16197558].
RNU7-65P is affected by GW 501516 [PMID 16197558].